ZNF746: pathway-derived functional interactions
Reactome functional interaction network. Organism: Homo sapiens.

ZNF746 is acted on by [expression control] CTCF.